S-Citramalate (cpd01701) in ModelSEED biochemistry

formula C5H6O5, charge -2, mass 146.0; SMILES CC(O)(CC(=O)[O-])C(=O)[O-]; InChIKey XFTRTWQBIOMVPK-YFKPBYRVSA-L

Synonyms: (2S)-2-Hydroxy-2-methylbutanedioate; (2S)-2-hydroxy-2-methylbutanedioate; (2S)-2-hydroxy-2-methylsuccinate; (3S)-citramalate; (3S)-citramalic acid; (3S)-Citramalate; (3S)-Citramalic acid; (3S)-alpha-Hydroxypyrotartaric acid

KEGG C02614; MetaCyc S-CITRAMALATE; ChEBI 30936

Formed in:
- 2 H+ [outside] + S-Citramalate [outside] <=> 2 H+ [inside] + S-Citramalate [inside] (rxn12557)
Consumed in:
- S-Citramalate <=> Pyruvate + Acetate (rxn00234, EC 4.1.3.22)
- Acetyl-CoA + S-Citramalate <=> Acetate + L-Citramalyl-CoA (rxn02257, EC 2.8.3.11)
- Succinyl-CoA + S-Citramalate <=> Succinate + L-Citramalyl-CoA (rxn02258, EC 2.8.3.7)
- S-Citramalate <=> H2O + Mesaconate (rxn02622, EC 4.2.1.34)